MIBiG BGC0002259: beauveriolide I, beauveriolide III

Organism: Cordyceps militaris CM01 (NCBI taxon 983644)
Biosynthetic class: PKS; NRPS, Type I
Locus: JH126399.1, positions 4116198-4146740. Evidence linking the locus to the compound: Heterologous expression
Annotation: completeness unknown, quality questionable.

Compounds
beauveriolide I: SMILES CCCC[C@H](C)[C@@H]1CC(=O)N[C@H](C(=O)N[C@H](C(=O)N[C@@H](C(=O)O1)CC(C)C)C)CC2=CC=CC=C2; database ids npatlas:NPA006686
beauveriolide III: SMILES CCCC[C@H](C)[C@@H]1CC(=O)N[C@H](C(=O)N[C@H](C(=O)N[C@@H](C(=O)O1)[C@H](C)CC)C)CC2=CC=CC=C2; database ids npatlas:NPA009170

Genes, in cluster order
CCM_01282 (EGX96624.1; 2525 aa, - strand): polyketide synthase, putative. predicted role: biosynthetic; domain order PKS_KS(Iterative-KS) - PKS_AT - PKS_DH - cMT - PKS_ER - PKS_KR - PKS_PP
CCM_01283 (EGX96625.1; 485 aa, + strand): Transferase. predicted role: biosynthetic, additional; domains Transferase
CCM_01284 (EGX96626.1; 637 aa, - strand): AMP dependent CoA ligase, putative. predicted role: biosynthetic, additional; domain order AMP-binding
CCM_01285 (EGX96627.1; 4760 aa, + strand): non-ribosomal peptide synthase, putative. predicted role: biosynthetic; domain order PP-binding - Condensation_DCL - AMP-binding - PCP - Condensation_DCL - AMP-binding - PCP - Condensation_DCL - AMP-binding - PCP - Epimerization - Condensation_DCL

Assembly line
Modules named Unk have no recorded position, so they may be out of order or listed twice.
Module Unk01 on CCM_01285 (NRPS type1): adenylation selecting phenylalanine [Structure-based inference [PMID 31926180]]
Module Unk02 on CCM_01285 (NRPS type1): adenylation selecting alanine [Structure-based inference [PMID 31926180]]
Module Unk03 on CCM_01285 (NRPS type1): adenylation selecting leucine, isoleucine [Structure-based inference [PMID 31926180]]

References: PMID 31926180